Laub1998_SpontaneousOscillations (BioModels BIOMD0000000099)

Organism: Dictyostelium
Publication: PMID 9843585
Annotated as: GO:0019933

This is model according to the paper "A Molecular Network That Produces Spontaneous Oscillations in Excitalbe Cells of Dictyostelium. Figure 3 has been reproduced by Copasi 4.0.20(development) ". However four of the parameters have been changed , see details in notes.

Compartments: Extracellular (size 1) GO:0005576; Intracellular (size 1) GO:0005623

Species
- Ex_cAMP: symbol species_0; in Extracellular; initial 0; CHEBI:17489; KEGG C00575
- In_cAMP: symbol species_1; in Intracellular; initial 1; CHEBI:17489; KEGG C00575
- PKA: symbol species_2; in Intracellular; initial 1; UniProt P34099 pkaC; InterPro IPR002373
- REGA: symbol species_3; in Intracellular; initial 2.5; InterPro IPR000396
- ACA: symbol species_4; in Intracellular; initial 1.4; InterPro IPR008172
- CAR1: symbol species_5; in Intracellular; initial 1.5; UniProt P13773 carA-1; InterPro IPR000848
- ERK2: symbol species_6; in Intracellular; initial 1.6; InterPro IPR008349; UniProt P28482 MAPK1

Reactions
1. k1: (nothing) => ACA
   modifier: ERK2 (raises the rate)
   rate = compartment_1 * parameter_0 * species_6
   GO:0004707, GO:0007190
2. k2: ACA => (nothing)
   rate = compartment_1 * parameter_1 * species_4
   GO:0007194
3. k3: (nothing) => PKA
   modifier: In_cAMP (raises the rate)
   rate = compartment_1 * parameter_2 * species_1
   GO:0001646, GO:0032147
4. k4: PKA => (nothing)
   rate = compartment_1 * parameter_3 * species_2
   GO:0006469
5. k5: (nothing) => ERK2
   modifier: CAR1 (raises the rate)
   rate = compartment_1 * parameter_4 * species_5
   GO:0045860
6. k6: ERK2 => (nothing)
   modifier: PKA (raises the rate)
   rate = compartment_1 * parameter_5 * species_6 * species_2
   GO:0004672
7. k7: (nothing) => REGA
   rate = compartment_1 * parameter_6
8. k8: REGA => (nothing)
   modifier: ERK2 (raises the rate)
   rate = compartment_1 * parameter_7 * species_3 * species_6
   GO:0004707
9. k9: (nothing) => In_cAMP
   modifier: ACA (raises the rate)
   rate = compartment_1 * parameter_8 * species_4
   GO:0004016, GO:0030819
10. k10: In_cAMP => (nothing)
   modifier: REGA (raises the rate)
   rate = compartment_1 * parameter_9 * species_1 * species_3
   GO:0004115
11. k11: (nothing) => Ex_cAMP
   modifier: ACA (raises the rate)
   rate = compartment_0 * parameter_10 * species_4
   GO:0004016
12. k12: Ex_cAMP => (nothing)
   rate = compartment_0 * parameter_11 * species_0
   GO:0006198
13. k13: (nothing) => CAR1
   modifier: Ex_cAMP (raises the rate)
   rate = compartment_1 * parameter_12 * species_0
   GO:0001646
14. k14: CAR1 => (nothing)
   modifier: PKA (raises the rate)
   rate = compartment_1 * parameter_13 * species_5 * species_2
   EC 2.7.11.1, GO:0004672

Parameters
parameter_0 (k1) = 1.4; parameter_1 (k2) = 0.9; parameter_2 (k3) = 2.5; parameter_3 (k4) = 1.5; parameter_4 (k5) = 0.6; parameter_5 (k6) = 0.8; parameter_6 (k7) = 2; parameter_7 (k8) = 1.3; parameter_8 (k9) = 0.29; parameter_9 (k10) = 1; parameter_10 (k11) = 0.6; parameter_11 (k12) = 3.1
parameter_12 (k13) = 33; parameter_13 (k14) = 4.5